Drug: Dextrorphan hydrochloride (USAN)
KEGG drug D03746

Properties
  Formula: C17H23NO. HCl
  Exact mass: 293.1546
  Mol weight: 293.83

Efficacy
  Antitussive, NMDA receptor antagonist

Pathways of the targets
  Neuroactive ligand-receptor interaction (hsa04080)
  Glutamatergic synapse (hsa04724)

Interactions
  DDI search

Class
  Neuropsychiatric agent
  DG01498  NMDA receptor antagonist

Classification
  Drug groups > Neuropsychiatric agent > DG01498  NMDA receptor antagonist
  Target-based classification of drugs > Ion channels > Ligand-gated ion channels > Glutamate (ionotropic), NMDA > GRIN (NMDAR)
  Narcotics and psychotropics in Japan [br08308.html] > Narcotics by Control Act Article 2 Table 1 (76 substances)

Comment
  Opioid alkaloid derivative, morphinan
  Vasospastic therapy adjunct

Cross-references
  CAS: 69376-27-8
  PubChem: 17397835
  LigandBox: D03746
